unm_swuv28a (ZFIN:ZDB-GENE-150729-27)
GO-CAM causal activity model. Organism: Danio rerio.

Annotated activities:
- ZDB-GENE-150729-27 acts causally upstream of or within liver development [mutant phenotype: PMID 25824031]
- ZDB-GENE-150729-27 acts causally upstream of or within digestive tract development [mutant phenotype: PMID 25824031]